Source: MetaCyc pathway diagram

Processes:
1. acetate + coenzyme A + ATP => diphosphate + acetyl-CoA + AMP
   catalysed by: AcsA (needs or is activated by 3-hydroxypropanoate); ACS (inhibited by acetoacetate, propanoate); Acs; acetyl CoA synthetase 1; acetyl CoA synthetase 2
2. acetyl-CoA + phosphate <=> acetyl phosphate + coenzyme A
   catalysed by: phosphate acetyltransferase; EutD (needs or is activated by pyruvate); Pta; Pta (needs or is activated by pyruvate, phosphoenolpyruvate) (inhibited by phosphoenolpyruvate, pyruvate, ATP, ADP, NADH, NADPH); Cre09.g396650.t1.1 [chloroplast]; phosphotransacetylase; Pta (needs or is activated by K+, ammonium) (inhibited by Na+); Pta [plasma membrane] (needs or is activated by K+ [plasma membrane]) (inhibited by arsenate [plasma membrane], sulfate [plasma membrane], Na+ [plasma membrane], phosphate [plasma membrane]); Pta (needs or is activated by Mg2+, ammonium chloride) (inhibited by ammonium sulfate); PduL
3. acetyl phosphate + ADP <=> ATP + acetate
   catalysed by: PurT; Ack (needs or is activated by Mg2+) (inhibited by phenylglyoxal, diethylpyrocarbonate); acetate kinase; AckA (needs or is activated by Mn2+) (inhibited by p-hydroxymercuribenzoate, Hg2+); AckA; AckA (needs or is activated by Mg2+) (inhibited by p-chloromercuribenzoate); 129982 [chloroplast]; acetate kinase (needs or is activated by Mg2+); EutQ; EutP

The pathway described above is: superpathway of acetate utilization and formation

Identifier: ACETATEUTIL-PWY
